4-Hydroxy-2-oxoglutarate
KEGG compound C01127
Also called: 4-Hydroxy-2-oxoglutaric acid

Properties:
Formula: C5H6O6
Exact mass: 162.0164
Mol weight: 162.10

Reactions:
4-Hydroxy-2-oxoglutarate <=> Pyruvate + Glyoxylate (R00470, EC 4.1.3.16, 4.1.3.42)
4-Hydroxy-L-glutamate + 2-Oxoglutarate <=> 4-Hydroxy-2-oxoglutarate + L-Glutamate (R03266, EC 2.6.1.23)

Pathways:
Glyoxylate and dicarboxylate metabolism (map00630)
Metabolic pathways (map01100)

Cross-references:
PubChem: 4358
ChEBI: 17742 30923
NIKKAJI: J536.231H
